Compound: Ammothamnine
KEGG compound C10749
Also called: Oxymatrine; Matrine N-oxide

Properties:
Formula: C15H24N2O2
Exact mass: 264.1838
Mol weight: 264.36

Classification:
Phytochemical compounds > Alkaloids > Alkaloids derived from lysine > Quinolizidine alkaloids

Cross-references:
CAS: 16837-52-8
PubChem: 12932
ChEBI: 2672
KNApSAcK: C00007758
J-GLOBAL: J595.793A
